Relations of Homo sapiens IP6K3 in Comparative Toxicogenomics Database, through Pathway Commons
This database curates links between chemicals and genes. Its gene-to-gene pairs are inferred by rule, often only because both genes are linked to the same chemical, so the cited papers may not show a direct effect.

IP6K3 has its expression controlled by NOG [PMID 27188386]; TGFB1 [PMID 30165855].
IP6K3 is affected by 17beta-estradiol [PMID 23019147, 30165855]; 2,3,7,8-tetrachlorodibenzodioxine [PMID 20106945, 32109520, 33387578]; N(alpha)-methyl-L-tryptophan [PMID 31054353]; aflatoxin B1 [PMID 20106945, 21632981, 21641981, 27153756]; aristolochic acid A [PMID 33212167]; atrazine [PMID 22378314]; benzo[a]pyrene [PMID 20106945, 21632981, 27901495, 32234424]; biphenyl-4-amine [PMID 24857880]; bromoacetate [PMID 19753638]; cisplatin [PMID 27392435]; cyclosporin A [PMID 20106945]; dorsomorphin [PMID 27188386]; doxorubicin [PMID 29803840]; entinostat [PMID 27188386]; ethyl methanesulfonate [PMID 23649840]; ethylparaben [PMID 37690743]; paracetamol [PMID 22230336]; phenylmercury acetate [PMID 26272509, 27188386]; sunitinib [PMID 31533062]; trichostatin A [PMID 24935251]; triclosan [PMID 30510588]; urethane [PMID 28818685]; valproic acid [PMID 24935251, 25979313, 26272509, 27188386, 29154799].